Caption: Role of MTAN in the futalosine pathway of H. pylori. MTAN-catalyzed hydrolysis of AFL to dehypoxanthine futalosine (DHFL) is essential to menaquinone biosynthesis. The metabolic fate of FL in H. pylori is unknown.
Paper: MAT Gain of Activity Mutation in Helicobacter pylori Is Associated with Resistance to MTAN Transition State Analogues. Mu Feng, et al. ACS Infect Dis. ;9(4):966-978. PMC10311514, F2
Pathway figure: MAT Gain of Activity Mutation in Helicobacter pylori Is Associated with Resistance to MTAN Transition State Analogues
